Organism: not recorded

Reactions catalysed:
(2S,5S)-trans-Carboxymethylproline + Adenosine triphosphate <=> Adenosine monophosphate + Pyrophosphate + (3S,5S)-Carbapenam-3-carboxylate

Enzyme or complex:  Putative beta-lactam synthetase (Putative beta-lactam synthetase, SCATT_p09030, UniProt F8JNE1)